Saad2017 - immune checkpoint and BCG in superficial bladder cancer (BioModels BIOMD0000000746)

Organism: Homo sapiens
Publication: PMID 29312460
Annotated as: GO:0002418, EFO:0000292

The paper describes a model on the Dynamics of Immune Checkpoints, Immune System, and BCG in the Treatment of Superficial Bladder Cancer. Created by COPASI 4.25 (Build 207)
This model is described in the article: Dynamics of Immune Checkpoints, Immune System, and BCG in the Treatment of Superficial Bladder Cancer Farouk Tijjani Saad, Evren Hincal, and Bilgen Kaymakamzade Computational and Mathematical Methods in Medicine, vol. 2017, no. 3573082
Abstract:
This paper aims to study the dynamics of immune suppressors/checkpoints, immune system, and BCG in the treatment of superficial bladder cancer. Programmed cell death protein-1 (PD-1), cytotoxic T-lymphocyte-associated antigen 4 (CTLA4), and transforming growth factor-beta (TGF-b) are some of the examples of immune suppressors/checkpoints. They are responsible for deactivating the immune system and enhancing immunological tolerance. Moreover, they categorically downregulate and suppress the immune system by preventing and blocking the activation of T-cells, which in turn decreases autoimmunity and enhances self- tolerance. In cancer immunotherapy, the immune checkpoints/suppressors prevent and block the immune cells from attacking, spreading, and killing the cancer cells, which leads to cancer growth and development. We formulate a mathematical model that studies three possible dynamics of the treatment and establish the effects of the immune checkpoints on the immune system and the treatment at large. Although the effect cannot be seen explicitly in the analysis of the model, we show it by numerical simulations.

Compartments: bladder cancer tme (size 1) NCIT:C2901, NCIT:C94498

Species
- C: initial 100000; BTO:0000362; CL:0001064. cancer cell
- E: initial 0; NCIT:C28241. effector cell
- B: initial 0; NCIT:C85546. BCG
- P: initial 0; UniProt P01137 TGFB1; UniProt P16410 CTLA4; UniProt Q15116 PDCD1. immune checkpoint/suppressor

Reactions
1. cancer growth: (nothing) => C
   rate = bladder_cancer_tme * cancer_growth_0(r, C)
   GO:0008283
2. cancer killing: C => (nothing)
   modifiers: E (raises the rate), P (lowers the rate)
   rate = bladder_cancer_tme * cancer_killing_0(alpha1, E, C, P, k)
   GO:0001909, GO:0008219
3. effector activation by cancer: (nothing) => E
   modifiers: C (raises the rate), P (lowers the rate)
   rate = bladder_cancer_tme * effector_activation(a1, C, E, P, k)
   GO:0070661, GO:0008283
4. effector activation by BCG: (nothing) => E
   modifiers: B (raises the rate), P (lowers the rate)
   rate = bladder_cancer_tme * effector_activation(a2, B, E, P, k)
   GO:0070661, GO:0008283
5. effector depletion by cancer: E => (nothing)
   modifier: C (raises the rate)
   rate = bladder_cancer_tme * effector_depletion_by_cancer_0(alpha2, E, C)
   GO:0008219
6. effector death: E => (nothing)
   rate = bladder_cancer_tme * u1 * E
   GO:0008219
7. BCG source (therapy): (nothing) => B
   rate = bladder_cancer_tme * Constant_flux__irreversible(b)
   GO:0008283
8. BCG death: B => (nothing)
   rate = bladder_cancer_tme * u2 * B
   GO:0008219
9. BCG killing by effector: B => (nothing)
   modifier: E (raises the rate)
   rate = bladder_cancer_tme * BCG_degradation(alpha3, E, B)
   GO:0001909, GO:0008219
10. checkpoint source: (nothing) => P
   rate = bladder_cancer_tme * Constant_flux__irreversible(delta)
   NCIT:C18103
11. checkpoint decay: P => (nothing)
   rate = bladder_cancer_tme * u3 * P
   NCIT:C18104

Functions
- effector_activation(a, modifier, E, P, k) = a * modifier * E / (P + k)
- effector_depletion_by_cancer_0(alpha2, E, C) = alpha2 * E * C
- Constant_flux__irreversible(v) = v
- BCG_degradation(alpha3, E, B) = alpha3 * E * B
- cancer_killing_0(alpha1, E, C, P, k) = alpha1 * E * C / (P + k)
- cancer_growth_0(r, C) = r * C

Parameters
r = 0.0033 1/d; alpha1 = 1.1e-07 1/d; k = 2000 1; a1 = 0.25 1/d; a2 = 0.052 1/d; delta = 151932 1/d; alpha2 = 3.45e-10 1/d; u1 = 0.041 1/d; u2 = 0.1 1/d; b = 650000 1/d; alpha3 = 1.25e-07 1/d; u3 = 166.32 1/d